# CRABP2+RXRB
Organism: Homo sapiens
Identifier: complex of P28702_P29373

Regulation collected from pathway and interaction resources:
- Signalling regulators without a cited paper, each acts on CRABP2+RXRB: ALDH1A1, ALDH1A2, ALDH1A3 [CellChatDB, CellPhoneDB]

Intercellular roles and location: intracellular, receptor, transmembrane